nabilone
Canis lupus familiaris, Comparative Toxicogenomics Database, MeSH C011941

Nabilone binds to protein:
- CNR2 (PMID 21871882)
